NNT (Homo sapiens): relations recorded in KEGG
These relations were computed from reaction records, so a cited paper may support only one of the underlying steps.

NNT catalyses a step that follows the step catalysed by ENTPD2; ENTPD3; NUDT2.
NNT catalyses a step that precedes the step catalysed by ADCY3; AK3; ENTPD2; ENTPD3.